Pathway: D-xylose degradation
Organism: Candida tenuis (Yeast) (Yamadazyma tenuis)

Class: Carbohydrate metabolism

Member: NAD(P)H-dependent D-xylose reductase, gene XYL1, UniProt O74237, EC 1.1.1.430, 1.1.1.431
  D-xylose + NADH + H(+) => xylitol + NAD(+) [RHEA:27441] PMID:15109252, PMID:15320875, PMID:16336198
  D-xylose + NADPH + H(+) => xylitol + NADP(+) [RHEA:27445] PMID:15109252, PMID:15320875, PMID:16336198
  Function: Catalyzes the initial reaction in the xylose utilization pathway by reducing D-xylose into xylitol. Xylose is a major component of hemicelluloses such as xylan. Most fungi utilize D-xylose via three enzymatic reactions, xylose reductase (XR), xylitol dehydrogenase (XDH), and xylulokinase, to form xylulose 5-phosphate, which enters pentose phosphate pathway. Has a preference for NADPH, but can also utilize NADH as cosubstrate.
  Evidence for the pathway: experimental (PMID:15109252, PMID:15320875, PMID:16336198)
